Mrpl11 (MGI:MGI:2137215)
GO-CAM causal activity model. Organism: Mus musculus.

Annotated activities:
- Mrpl11 acts causally upstream of or within translation [GO_REF:0000008]
- Mrpl11 has structural constituent of ribosome [GO_REF:0000008]
Other statements:
- Mrpl11 (located in mitochondrion) [PMID 18614015]
- Mrpl11 (part of mitochondrial large ribosomal subunit) [GO_REF:0000008]